A compound

Properties:
Formula: C6H11NO4
Exact mass: 161.0688
Mol weight: 161.16

The compound described above: L-Glutamate methylester
KEGG compound C05016

Cross-references:
PubChem: 7495
ChEBI: 28575
NIKKAJI: J441.103J
